Nicotinate and nicotinamide metabolism (pae00760)

Organism: Pseudomonas aeruginosa PAO1
Source: PAMDB

Proteins:
L-aspartate oxidase (nadB, PA0761); Multifunctional protein surE (surE, PA3625); NAD(P) transhydrogenase subunit beta (pntB, PA0196); NADH pyrophosphatase (nudC, PA1823); NH(3)-dependent NAD(+) synthetase (nadE, PA4920); Nicotinamide-nucleotide amidohydrolase PncC (pncC, PA3618); Nicotinate phosphoribosyltransferase (pncB, PA4919); Nicotinate-nucleotide adenylyltransferase (nadD, PA4006); Nicotinate-nucleotide pyrophosphorylase [carboxylating] (nadC, PA4524); Quinolinate synthase A (nadA, PA1004); Soluble pyridine nucleotide transhydrogenase (sthA, PA2991)

Metabolites:
ADP; Adenosine monophosphate; Adenosine triphosphate; Ammonia; Carbon dioxide; Dihydroxyacetone phosphate; Fumaric acid; Hydrogen peroxide; Iminoaspartic acid; L-Aspartic acid; NAD; NADH; NADP; NADPH; NMN; Niacinamide; Nicotinamide riboside; Nicotinamide ribotide; Nicotinic acid; Nicotinic acid adenine dinucleotide; Oxygen; Phosphate; Phosphoribosyl pyrophosphate; Propionic acid; Purine; Pyrophosphate; Pyruvic acid; Quinolinic acid; Ribose-1-phosphate; Succinic acid semialdehyde; Uridine 5'-monophosphate; Water